Disease: LVR
Species: Rattus norvegicus
Database: PhosphoSitePlus disease-associated sites

Proteins with decreased modification (1):
- Tnnt2 (troponin T2, cardiac type): S209-p decreased; PMID 20418543
